MNXR123345: RXN0-6976.c

Reaction: L-alanine (MNXM1105732) + L-glutamine (MNXM37) = L-alanyl-L-glutamine (MNXM1369382) + H2O (WATER)
Mass and charge balanced.
EC numbers: 3.4.13.18 (cytosol non-specific dipeptidase)

The same reaction in each source database:
- MetaCyc RXN0-6976: L-alanyl-L-glutamine + H2O => L-alanine + L-glutamine
- Rhea 37275: L-alanyl-L-glutamine + H2O = L-glutamine + L-alanine
- ModelSEED rxn12639 (RXN0-6976.c; Ala-Gln aminopeptidase; aminopeptidase; methionyl aminopeptidase): H2O + Ala-Gln = L-Alanine + L-Glutamine
